Reaction catalysed:
- D-xylofuranose + NADP(+) = D-xylono-1,4-lactone + NADPH + H(+)
Rhea reactions: D-xylofuranose + NADP(+) = D-xylono-1,4-lactone + NADPH + H(+) (RHEA:64416)

Swiss-Prot proteins (2 in 2 organisms):
- Haloarcula marismortui (strain ATCC 43049 / DSM 3752 / JCM 8966 / VKM B-1809) (Halobacterium marismortui): gfo6 (Q5UY95)
- Haloferax volcanii (strain ATCC 29605 / DSM 3757 / JCM 8879 / NBRC 14742 / NCIMB 2012 / VKM B-1768 / DS2) (Halobacterium volcanii): xacA (D4GP29)

This is EC 1.1.1.424, D-xylose 1-dehydrogenase (NADP(+), D-xylono-1,4-lactone-forming).
Class: Oxidoreductases (EC 1.-.-.-) > Acting on the CH-OH group of donors (EC 1.1.-.-) > With NAD(+) or NADP(+) as acceptor (EC 1.1.1.-)
Comments:
- The enzyme, which participates in the degradation of D-xylose, has been characterized from several halophilic archaeal species. cf. EC 1.1.1.179.
